Possible Homo sapiens genes, matched automatically to the figure's text: GALM, AR, GALK1, GALT, GALE, GLC1P

Caption: Galactose metabolism and CG pathophysiology. (A) The first step of the Leloir pathway involves the conversion of β-D-galactose to its stereoisomer α-D-galactose by galactose mutarotase (GALM). Then, α-D-galactose is phosphorylated to α-D-galactose-1-phosphate (Gal-1-P) by galactokinase (GALK1). Galactose-1-phosphate uridylyltransferase (GALT) catalyzes the 2-step reaction through which Gal-1-P and UDP-glucose are converted to α-D-glucose-1-phosphate and UDP-galactose. Finally, UDP-galactose 4′-epimerase (GALE) mediates the interconversion of UDP-galactose (UDP-gal) and UDP-glucose (UDP-glc). This enzyme is crucial to maintain the steady state UDP-galactose/UDP-glucose ratio in different cells, playing an important role in glycoconjugate formation. Accumulation of α-D-galactose due to GALT deficiency leads to the formation of galactitol and galactonate, mediated by aldose reductase (AR) and galactose dehydrogenase (GALDH), respectively. Additionally, Gal-1-P can be converted into UDP-Gal via the action of UDP-glucose pyrophosphorylase (UGP); however its affinity is much lower when compared to the main substrate, Glc-1-P. Except for GALK1, the enzymes in this pathway can work in both directions, depending on the substrate levels and energy demand of the cell. Please note that there are only two enzymes in humans that are capable of converting Gal-1-P to UDP-galactose, the GALT enzyme and the UGP enzyme. Additionally, while UGP is bidirectional in nature, the reaction usually goes in the direction of Glc-1-P to UDP-Glc because PPi is rapidly hydrolyzed. (B) The accumulation of toxic metabolites, aberrant glycosylation, myo-inositol deficiency, endoplasmic reticulum (ER) stress and oxidative stress, and signaling pathway alterations all seem implicated in the pathophysiological cascade elicited in CG. Increased levels of Gal-1-P can inhibit inositol monophosphatase (IMPase1), which converts L-myo-inositol-1-phosphate to free myo-inositol, thereby limiting the intracellular myo-inositol concentration. Accumulation of galactitol generates osmotic stress which may result in decreased transcription of the myo-inositol cotransporter SMIT1, further aggravating the intracellular myo-inositol deficiency. The myo-inositol deficiency and subsequent alterations in inositide signaling can impair calcium homeostasis and cause ER stress, which is associated with apoptosis and downregulation of PI3K/Akt signaling. Gal-1-P and aberrant glycosylation may also contribute to ER stress. Lastly, the role of epigenetics and modifier genes also needs to be considered in CG pathology. Dotted lines represent associations that are still under debate. (C) Classic Galactosemia (CG) patients can suffer from brain pathology in multiple domains, i.e., cognition, neurology, neuropsychology, neuropsychiatry and neuro-imaging
Paper: Brain function in classic galactosemia, a galactosemia network (GalNet) members review. Bianca Panis, et al. Front Genet. 2024;15(NA). PMC10902464, F1
Pathway figure: Galactose metabolism and CG pathophysiology
